Organism: Candida albicans SC5314
Source: YEASTRACT+
Targets: 43 genes: 0 with DNA binding evidence, 43 with expression evidence, 0 with both
Sign: positive means that the factor raises the gene's expression

RNA-seq - wt vs TF overexpression (indirect evidence; PMID 33724418). Strain SC5143. Condition: YPD 30.C. Genes positively regulated (43):
ALS2, ARC19, C1_02030C_A, C1_02960C_A, C1_05230W_A, C1_05650W_A, C1_10580C_A, C1_12150C_A, C1_13590W_A, C2_09100C_A, C3_00160C_A, C3_06810W_A, C3_06920W_A, C4_00500W_A, C4_01990W_A, C4_02680C_A, C4_04520W_A, C5_00320W_A, C5_01260W_A, C6_00710W_A, C6_01490C_A, C6_04470C_A, C7_00200W_A, CR_06600C_A, DAD1,
ECM29, FMO1, GST3, HCA4, LIP2, MNN11, NAN1, NOP8, PDC2, PIR32, RTA2, SAP10, SAP3, SSU72, THI4, TIM13, C3_00020W_A, CR_05420W_A

Regulon: MET28 regulon
Systematic name: C7_00730W_A
Product: Met28p
